Carbonic anhydrase 2 (gene CA2, UniProt P00918, HMDBP02058, locus 8q22); also called CA-II, CAC, Carbonate dehydratase II, Carbonic anhydrase C, Carbonic anhydrase II

Organism: Homo sapiens
EC: 4.2.1.1, 4.2.1.69
Location: Cytoplasm
General function: Involved in carbonate dehydratase activity
Specific function: Essential for bone resorption and osteoclast differentiation (By similarity). Reversible hydration of carbon dioxide. Can hydrate cyanamide to urea. Involved in the regulation of fluid secretion into the anterior chamber of the eye.
Domains: Carb_anhydrase (PF00194)

Reactions
Hydrogen carbonate = CO(2)+ Water = CO(2) (experimental data)
reaction R00132 (experimental data)

Pathways
Bile secretion (map04976); Collecting duct acid secretion (map04966); Gastric acid secretion (map04971); Pancreatic secretion (map04972); Proximal tubule bicarbonate reclamation (map04964)

Associated metabolites
Topiramate; Hydrochlorothiazide; Zinc; Carbon dioxide; Water; Hydrogen carbonate; Methyclothiazide (PMID 1901209, 2226620, 19119014); Ethoxzolamide (PMID 18336310); Bendroflumethiazide (PMID 17139284, 17016423); Benzthiazide (PMID 17139284, 17016423, 11752352); Cyclothiazide (PMID 8615854, 11752352); Furosemide (PMID 10592235); Methazolamide (PMID 18336310); Hydroflumethiazide (PMID 2226620, 19119014); Acetazolamide (PMID 20605094, 18336310); Dorzolamide (PMID 10048009, 8781782, 15258186, 8070313, 9029437, 10614682, 8875343, 12356834, 11752352); Chlorothiazide (PMID 14656370, 10954127, 12388412, 11752352); Zonisamide (PMID 19703035, 18537527, 18343915, 15837316, 8494570, 18782051, 18162396, 17762320, 17582922); Trichlormethiazide (PMID 17139284, 17016423, 19119014); Ethinamate (PMID 1460006, 11752352); Diazoxide (PMID 12511769, 8612523); Dichlorphenamide (PMID 18336310); Brinzolamide (PMID 9541386, 10665514, 14684332, 9865942, 11003159, 19668749, 14971907); Quinethazone (PMID 18600270, 18374572, 18336309); Urea (PMID 17139284, 17016423); Cyanamide

Gene Ontology
Biological process: response to pH; small molecule metabolic process; response to zinc ion; kidney development; one-carbon metabolic process; response to stress; response to estrogen stimulus; bicarbonate transport; positive regulation of bone resorption; secretion; positive regulation of osteoclast differentiation; positive regulation of cellular pH reduction; odontogenesis of dentin-containing tooth; morphogenesis of an epithelium; carbon dioxide transport
Cellular component: basolateral plasma membrane; apical part of cell; axon; extracellular space; cytosol; microvillus
Function: carbonate dehydratase activity; cation binding; metal ion binding; binding; catalytic activity; transition metal ion binding; zinc ion binding; lyase activity; carbon-oxygen lyase activity; hydro-lyase activity; ion binding
Molecular function: carbonate dehydratase activity; zinc ion binding; metal ion binding
Process: cellular metabolic process; one-carbon metabolic process; metabolic process

References
PMID 14702039, PMID 15489334, PMID 4207120, PMID 10550681, PMID 16807956, PMID 16686544, PMID 17127057, PMID 19186056, PMID 19206230, PMID 18618712, PMID 16506782, PMID 17314045, PMID 17407288, PMID 3108857, PMID 3121496, PMID 823150, PMID 3000449, PMID 14567693, PMID 14736710, PMID 15218065, PMID 4621826, PMID 3151019, PMID 3151020, PMID 1909891, PMID 1932029, PMID 1910042, PMID 1336460, PMID 1433293, PMID 1474587, PMID 8431430, PMID 8485129, PMID 8399159, PMID 8218160, PMID 8482389, PMID 8262987, PMID 8331673, PMID 8451242, PMID 7901850, PMID 15299481, PMID 15299482, PMID 7803386, PMID 8070585, PMID 8142888, PMID 7696263, PMID 7608893, PMID 7761440, PMID 8639494, PMID 8987974, PMID 8557623, PMID 9265618, PMID 9398308, PMID 9541386, PMID 9865942, PMID 11015219, PMID 11076507, PMID 11327835, PMID 11572683, PMID 11802772, PMID 12056894, PMID 12171926, PMID 11831900, PMID 12166932, PMID 11818565, PMID 12499545, PMID 14736236, PMID 15453828, PMID 15667203, PMID 15865431, PMID 16214338, PMID 16134940, PMID 16106378, PMID 16511248, PMID 16820676, PMID 16290146, PMID 16759856, PMID 17000110, PMID 16787097, PMID 16942027, PMID 17125255, PMID 17181151, PMID 17705204, PMID 17319692, PMID 17330962, PMID 17251017, PMID 17346964, PMID 17540563, PMID 17588751, PMID 17071654, PMID 18266323, PMID 18942852, PMID 18024029, PMID 18162396, PMID 18374572, PMID 18359629, PMID 18640037, PMID 18161740, PMID 18461940, PMID 18768466, PMID 18260615, PMID 18481843, PMID 18723489, PMID 19170619, PMID 19583303, PMID 19115843, PMID 19731956, PMID 19827837, PMID 19778001, PMID 19520834, PMID 6817747, PMID 6407977, PMID 1928091, PMID 1542674, PMID 8834238, PMID 9143915, PMID 15300855